SynGO synapse annotation of Usp9x
Organism: Mus musculus
Type: Gene Ontology causal activity model
Rationale: Figuire 2: SIM super-resolution imaging of endogenous AnkG (ankyrin-G, gene ANK3) and Usp9X showed co-localization at/near dendritic spine heads. "Most spines exhibited two or more ankyrin-G nanodomains surrounding Usp9X (Figure 2D).". Experimental description: M&M: "Dissociated cultures of primary cortical neurons were prepared from P0 C57BL/6J (The Jackson Laboratories) pups." antibody: Mouse monoclonal anti-AnkG, NeuroMab Facility, Cat#75-146; RRID: AB_10673030 Goat polyclonal anti-AnkG (P-20), Santa Cruz Biotechnology, Cat#sc-31778; RRID: AB_2289736 Rabbit polyclonal anti-Usp9X, Abcam, Cat#ab19879; RRID: AB_470300

Annotated activities:
1. activity of Usp9x [immunodetection assay, super-resolution microscopy: PMID 31813652]
   occurs in: postsynapse [PMID 31813652]

Gene products: Usp9x